G6799-MONOMER (cpd29273) in ModelSEED biochemistry

Consumed in:
- 4-5-dihydroxy-2-3-pentanedione + G6799-MONOMER <=> CPLX0-7749 (rxn28727)
- 4-hydroxy-2,3-pentanedione-5-phosphate + G6799-MONOMER <=> CPLX0-7750 (rxn28728)